# SLC40A1 mutation
KEGG variant 30061v1, Homo sapiens
Type: Loss of function
Gene: SLC40A1  solute carrier family 40 member 1

Variations
- mutations; OmimVar: 604653

Networks
- Ferroptosis (nt06525)

Diseases
- Hemochromatosis (H00211)

References
- Xu P et al. MicroRNA-147a Targets SLC40A1 to Induce Ferroptosis in Human Glioblastoma. Anal Cell Pathol (Amst) 2022:2843990 (2022) PMID:35942174
- Wang H et al. Characterization of ferroptosis in murine models of hemochromatosis. Hepatology 66:449-465 (2017) PMID:28195347
